# pathogenesis-related genes transcriptional activator PTI4
KEGG ortholog K13432
Symbol: PTI4

Pathways:
* Plant-pathogen interaction (map04626)

Functional classification:
* KEGG Orthology (KO) > Brite Hierarchies > Protein families: genetic information processing > Transcription factors
* Transcription factors > Eukaryotic type > Other transcription factors > AP2/ERF

References:
* Zhou J et al. The Pto kinase conferring resistance to tomato bacterial speck disease interacts with proteins that bind a cis-element of pathogenesis-related genes. EMBO J 16:3207-18 (1997) PMID:9214637
* Gu YQ et al. Tomato transcription factors pti4, pti5, and pti6 activate defense responses when expressed in Arabidopsis. Plant Cell 14:817-31 (2002) doi:10.1105/tpc.000794
